Caption: Overview of the inflammatory reflex in rheumatoid arthritis (RA). The central nervous system (CNS) detects peripheral inflammation through the afferent vagus nerve and pro-inflammatory cytokines. The signals act at different levels via (i) activation of the hypothalamic–pituitary–adrenal (HPA) axis, which reduces inflammation; (ii) the cerebral cortex; and (iii) nuclei in the brain stem. The efferent branch of the vagus nerve is activated via the activation of alpha-7 subunit of nicotinic acetylcholine receptors (α7nAChRs) on macrophages, resulting in decreased cytokine production. This mechanism is called the “cholinergic anti-inflammatory pathway.” The combination of inflammation in peripheral tissues, signaling of this information to the brain, and the subsequent efferent neuronal response comprises the “inflammatory reflex.” The activation of α7nAChRs on macrophages can occur locally in the RA joint or in the spleen. The sympathetic fibers of the splenic nerve are activated in the celiac ganglion, leading to noradrenaline (NA) production in the spleen. NA binds to α/β-adrenergic receptors (α/β-ARs) on choline acetyltransferase-positive T cells, which then produce the anti-inflammatory parasympathetic neurotransmitter acetylcholine (Ach), in turn activating α7nAChRs and leading to the reduced production of pro-inflammatory cytokines. In the joint, the activation of a7nAChRs on fibroblast-like synoviocytes or other immune cells also reduces cytokine production. TNF, tumor necrosis factor; IL, interleukin; HMGB1, high mobility group box 1.
Paper: The Link Between Autonomic Nervous System and Rheumatoid Arthritis: From Bench to Bedside. Francesca Ingegnoli, et al. Front Med (Lausanne). 2020;7:589079. PMC7750536, F2
Pathway figure: Inflammatory reflex in rheumatoid arthritis (RA)
